Regulon: ArgR regulon
Organism: Streptococcus pyogenes M1 GAS
Source: RegPrecise 3
Regulator type: Transcription factor
Regulation mode: repressor, activator
Size: 11 genes in 5 operons
Method: comparative genomics reconstruction; positions are relative to the first gene's start codon
Biological process: Arginine biosynthesis; Arginine degradation
Effector: Arginine
Regulator family: ArgR
Regulator locus tag: SPy2150, SPy1549, SPy1496
Regulog: ArgR - Streptococcaceae

Regulated operons:
- argR1. Site: AGAGGATAATTATACAAT at -32 (score 5.7). Genes: argR1 (SPy2150): Arginine metabolism transcriptional regulator ArgR, ArgR family.
- argS. Site: ATTGTATAATTATCCTCT at -276 (score 4.7). Genes: argS (SPy2151): Arginyl-tRNA synthetase (EC 6.1.1.19).
- arcA-yaaT-arcB-arcD-arcT-arcC. Sites: AATTTATAAGTATAAATT at -226 (score 4.5); AATCTATAAAAATAAAAA at -167 (score 4.8). Genes: arcA (SPy1547): Arginine deiminase (EC 3.5.3.6); yaaT (SPy1546): Acetyltransferase (EC 2.3.1.-); arcB (SPy1544): Ornithine carbamoyltransferase (EC 2.1.3.3); arcD (SPy1543): Arginine/ornithine antiporter; arcT (SPy1542): acetylornithine deacetylase/Succinyl-diaminopimelate desuccinylase; arcC (SPy1541): Carbamate kinase (EC 2.7.2.2).
- artQ-artM. Sites: ATTGTATTAATATTCATC at -72 (score 4.5); ATGGTATAATTATCTTTA at -52 (score 3.7). Genes: artQ (SPy1507): Arginine ABC transporter, permease protein; artM (SPy1506): Arginine ABC transporter, ATP-binding protein.
- artP. Sites: TTTGAATAATAATACAAT at -58 (score 5.5); AAGGAATAAATATACTAT at -16 (score 5.1). Genes: artP (SPy0778): Arginine ABC transporter, substrate-binding protein.
